Alanine and Aspartate Metabolism in Plasmodium cynomolgi strain B
Subsystem of iAM_Pc455, a genome-scale metabolic model of Plasmodium cynomolgi strain B. It holds 2 reactions and 2 genes.
The model file names no subsystems; reactions are grouped by the subsystem or pathway that their identifiers have in BiGG, VMH, KEGG or MetaCyc, so a group may be only a fragment of its pathway.

1. Aspartate transaminase, EC 2.6.1.1
   2-Oxoglutarate + L-Aspartate <=> L-Glutamate + Oxaloacetate  (cytosol)
   Genes: PCYB_042570

2. Asparagine synthase (glutamine-hydrolysing), EC 6.3.5.4
   L-Aspartate + ATP + L-Glutamine + H2O => AMP + L-Asparagine + L-Glutamate + H+ + Diphosphate  (cytosol)
   Genes: PCYB_084000